bisphenol S
Gadus morhua, Comparative Toxicogenomics Database, MeSH C543008

Bisphenol S results in increased secretion of protein:
- VTG3 (PMID 39087390)
